Degron-mediated reprogramming of MSCs
Mesenchymal stromal cells 2.0: thinking outside the box. Gabrielle A. Mandl, et al. Front Immunol. 2025;16(NA). PMC12404933, F6

Degron-mediated reprogramming of MSCs. Rnp4 180-tagged OVA is targeted to the CP through a ubiquitin-independent mechanism leading to antigen processing and presentation. In contrast, the UBvR-tagged OVA protein is targeted to the CP through a ubiquitin-dependent pathway. UBvR-mediated processing and presentation of the OVA-derived peptides are superior to the ubiquitin-independent degron route. Created in BioRender. Farah, R (22) https://BioRender.com/t15e722
